glyoxylate (Homo sapiens): relations recorded in Recon X
Pathway Commons derived these pairs by rule from the database's reactions. Any PMIDs belong to those reactions, and may not test the pair.

glyoxylate is produced from 4-hydroxy-2-oxoglutarate(2-) [PMID 9783918, 12660328, 14193832, 15849464, 21998747]; glycine [PMID 9038835]; glycolate [PMID 4705431, 9038835, 10777549].
glyoxylate is used to produce 4-hydroxy-2-oxoglutarate(2-) [PMID 9783918, 12660328, 14193832, 15849464]; glycine [PMID 1703535, 9038835, 9783918, 15240345]; glycolate [PMID 1252411, 2689175, 15240345, 15849464]; hydrogen peroxide [PMID 4705431, 9038835, 10777549]; oxalate(2-) [PMID 4705431, 9038835, 9604807, 9783918, 10777549, 12768081]; pyruvate [PMID 1703535, 2158891, 9038835, 9783918, 15240345, 20018850].
glyoxylate reacts with L-alanine [PMID 1703535, 9038835, 9783918, 15240345]; pyruvate [PMID 9783918, 12660328, 14193832, 15849464].